MNXR156851: Exchange of IleArgIle

Reaction: Isoleucyl-Arginyl-Isoleucine [side 1] = Isoleucyl-Arginyl-Isoleucine [side 2]
Mass and charge balanced. Transport between compartments.
Compounds:
- Isoleucyl-Arginyl-Isoleucine (MNXM744754; biggM:ileargile), C18H37N6O4, charge 1, SMILES CCC(C)[C@@H](N)C(=O)N[C@@H](CCCNC(N)=[NH2+])C(=O)N[C@@H](C(=O)O)C(C)CC

The same reaction in each source database:
- BiGG EX_ileargile_e (Exchange of IleArgIle): Isoleucyl-Arginyl-Isoleucine [model boundary] = Isoleucyl-Arginyl-Isoleucine [extracellular]
